EC 3.4.23.5: cathepsin D (BRENDA) (part 5 of 7)
Reaction: Specificity similar to, but narrower than, that of pepsin A. Does not cleave the Gln4-His bond in B chain of insulin

Buckow, R.; Truong, B.; Versteeg, C. Bovine cathepsin D activity under high pressure (2010), Food Chem., 120, 474-481.
Organisms: Bos taurus
Substrates and products: Hemoglobin + H2O -> ?; Myoglobin + H2O -> ? (the hydrolysis rate is fairly slow)
Source tissue: spleen
Temperature optimum: 60 °C (maximal substrate cleavage by cathepsin D is identified at 60°C and ambient pressure conditions after 20 min treatment)
Thermal stability: 25-60 °C (the protease is heat stable at ambient pressure up to 300 MPa and 55°C, respectively, causing less than 10% inactivation after 10 min treatment. Cathepsin D is quickly inactivated at temperatures above 60°C)
Stability: the protease is largely pressure stable at room temperature. At 100 MPa a significant stabilisation of the enzyme against temperature-induced inactivation is observed. Pressure drastically inhibits the cleavage by cathepsin D in Bis-Tris buffer (pH 6.0) causing a reduction of the catalytic rate of more than 50% at 100-400 MPa. The enzyme is relatively stable with more than 57% and 40% residual activity after 30 min treatment at 30°C and 300 MPa or 400 MPa, respectively. At higher pressures the enzyme is destabilised rapidly resulting in a residual activity of less than 10% after 30 min treatment at 600 MPa

Christensen, B.; Schack, L.; Klaening, E.; Sorensen, E.S. Osteopontin is cleaved at multiple sites close to its integrin-binding motifs in milk and is a novel substrate for plasmin and cathepsin D (2010), J. Biol. Chem., 285, 7929-7937.
Organisms: Homo sapiens
Substrates and products: osteopontin + H2O -> ? (cathepsin D hydrolyzes the Leu38-Leu39 and Leu151-Arg152 bonds resulting in an osteopontin fragment consisting of residues Leu39-Leu151)

Ahn, J.E.; Zhu-Salzman, K. CmCatD, a cathepsin D-like protease has a potential role in insect defense against a phytocystatin (2009), J. Insect Physiol., 55, 678-685.
Organisms: Callosobruchus maculatus
Protein: CatD (C7AAS7)
Natural substrates and products: CatD can trans-process CPA16
Substrates and products: Hemoglobin + H2O -> ?; proteinaceous cysteine protease inhibitor from soybean sCN + H2O -> ?
Inhibitors (-): not inhibited by E-64, leupeptin, and phenylmethylsulfonyl fluoride; pepstatin A
Source tissue: midgut (midgut from the 4th instar larva)
Molecular weight: 43000 Da (recombinant proprotein, SDS-PAGE)
pH optimum: 4 (maximal hydrolysis of hemoglobin is detected at pH 4.0)
pH stability: 5-5.5 (autoprocessing of CatD becomes less efficient and eventually diminished at pH values 5.0 and above. At pH 5.5, while autoprocessing is inactive, mature CmCatD exhibits approximately 50% of its maximal enzymatic activity)
Cloning: the propeptide is expressed in Escherichia coli BL21(DE3) cells
Purification: Ni2+-Sepharose column chromatography
Names used: CatD

Mutka, A.L.; Haapanen, A.; Kaekelae, R.; Lindfors, M.; Wright, A.K.; Inkinen, T.; Hermansson, M.; Rokka, A.; Corthals, G.; Jauhiainen, M.; Gillingwater, T.H.; Ikonen, E.; Tyynelae, J. Murine cathepsin D deficiency is associated with dysmyelination/myelin disruption and accumulation of cholesteryl esters in the brain (2010), J. Neurochem., 112, 193-203.
Organisms: Mus musculus
Function: malfunction (murine cathepsin D deficiency is associated with dysmyelination/myelin disruption and accumulation of cholesteryl esters in the brain)
Names used: CTSD

Rojo, L.; Muhlia-Almazan, A.; Saborowski, R.; Garcia-Carreno, F. Aspartic cathepsin D endopeptidase contributes to extracellular digestion in clawed lobsters Homarus americanus and Homarus gammarus (2010), Mar. Biotechnol., 12, 696-707.
Organisms: Homarus americanus, Homarus gammarus
Inhibitors (-): pepstatin A [Homarus americanus, Homarus gammarus]
Function: physiological function (cathepsin D1 is a digestive enzyme in lobster) [Homarus americanus, Homarus gammarus]
Expression: down-regulated (15 days of starvation causes a 40% reduction in cathepsin D1 mRNA expression) [Homarus gammarus]; 15 days of starvation does not cause significant changes in cathepsin D1 mRNA expression [Homarus americanus]; feeding after 15 days of starvation has no effect on cathepsin D1 mRNA expression [Homarus gammarus]; up-regulated (feeding after 15 days of starvation causes a 2.5fold increase in cathepsin D1 mRNA expression) [Homarus americanus]
Source tissue: gonad (cathepsin D2) [Homarus americanus, Homarus gammarus]; midgut gland (cathepsin D1 and cathepsin D2) [Homarus americanus, Homarus gammarus]; muscle (cathepsin D2) [Homarus americanus, Homarus gammarus]
Post-translational modification: glycoprotein (cathepsin D1 possesses three potential glycosylation sites) [Homarus americanus, Homarus gammarus]
Molecular weight: 36400 Da (cathepsin D1, calculated from amino acid sequence) [Homarus americanus, Homarus gammarus]
pI: 4.1 (cathepsin D1, calculated from amino acid sequence) [Homarus americanus, Homarus gammarus]
Names used: cathepsin D1 [Homarus americanus, Homarus gammarus]; cathepsin D2 [Homarus americanus, Homarus gammarus]

Li, C.; Zhang, H.; Li, L.; Song, L. Identification of a cathepsin D potentially involved in H2A cleavage from scallop Chlamys farreri (2010), Mol. Biol. Rep., 37, 1451-1460.
Organisms: Azumapecten farreri
Substrates and products: histone H2A + H2O -> ?
Expression: up-regulated (after 8 h Vibrio anguillarum challenge, the expression level of cathepsin D changes significantly in all examined tissues except mantle and hemocytes)
Source tissue: adductor muscle; gill; gonad; hemocyte; hepatopancreas (highest expression); mantle
Post-translational modification: glycoprotein (the peptide has two potential glycosylation sites)
Names used: CatD; CTSD

Kuronen, M.; Talvitie, M.; Lehesjoki, A.E.; Myllykangas, L. Genetic modifiers of degeneration in the cathepsin D deficient Drosophila model for neuronal ceroid lipofuscinosis (2009), Neurobiol. Dis., 36, 488-493.
Organisms: Drosophila melanogaster
Function: malfunction (mutations in cathepsin D result in the most severe, congenital form of neuronal ceroid lipofuscinoses with progressive intracellular accumulation of autofluorescent storage material, modest neurodegeneration in the brain areas related to visual function, and a retinal degenerative phenotype)
Names used: cathD

Fan, X.; Luo, G.; Yang, D.; Ming, M.; Liu, H.; Pu, P.; Le, W. Critical role of lysosome and its associated protein cathepsin D in manganese-induced toxicity in cultured midbrain astrocyte (2010), Neurochem. Int., 56, 291-300.
Organisms: Mus musculus
Inhibitors (-): pepstatin A (specific cathepsin D inhibitor)
Expression: up-regulated (manganese treatment causes significant increase of lysosomal enzyme cathepsin D)
Localisation: cytosol (in manganese treated astrocyte, cathepsin D is distributed uniformly in the cytosol); lysosome (the mature form of cathepsin D is located at lysosome)
Source tissue: astrocyte; midbrain
Subunits: heterodimer (1 * 34000 + 1 * 14000, mature form of cathepsin D, SDS-PAGE)
Molecular weight: 14000 Da (1 * 34000 + 1 * 14000, mature form of cathepsin D, SDS-PAGE); 34000 Da (mature form of cathepsin D, SDS-PAGE); 48000 Da (intermediate form of cathepsin D, SDS-PAGE); 52000 Da (immature, inactive precursor of cathepsin D, SDS-PAGE)

Sheikh, A.M.; Li, X.; Wen, G.; Tauqeer, Z.; Brown, W.T.; Malik, M. Cathepsin D and apoptosis related proteins are elevated in the brain of autistic subjects (2010), Neuroscience, 165, 363-370.
Organisms: Homo sapiens
Function: physiological function altered activities of cathepsin D in the autistic brain may play an important role in the pathogenesis of autism
Expression: cathepsin D is elevated in the frontal cortex, in pyramidal and granule cells of the hippocampus, and in cerebellar neurons of autistic subjects (up-regulated)
Localisation: lysosome
Source tissue: brain
Subunits: x * 29000, SDS-PAGE
Molecular weight: 29000 SDS-PAGE

Feron, D.; Piot, J.M.; Fruitier-Arnaudin, I. Proteolytic degradation by cathepsin D of glycated hemoglobin from diabetes patients gives rise to hemorphin-7 peptides (2010), Peptides, 31, 956-961.
Organisms: Homo sapiens
Substrates and products: glycated hemoglobin + H2O -> LVV-hemorphin-7 + VV-hemorphin-7 + hemorphin-7 + ?
Function: physiological function (cathepsin D is the main enzyme involved in the digestion of human hemoglobin)

Chida, K.; Taguchi, M. Localization of alkaline phosphatase and cathepsin D during cell restoration after colchicine treatment in primary cultures of fetal rat hepatocytes (2011), Acta Histochem. Cytochem., 44, 155-158.
Organisms: Rattus norvegicus
Localisation: cytoplasm
Source tissue: hepatocyte (fetal hepatocyte)
Names used: CapD

Amarante-Paffaro, A.M.; Hoshida, M.S.; Yokota, S.; Goncalves, C.R.; Joazeiro, P.P.; Bevilacqua, E.; Yamada, A.T. Localization of cathepsins D and B at the maternal-fetal interface and the invasiveness of the trophoblast during the postimplantation period in the mouse (2011), Cells Tissues Organs, 193, 417-425.
Organisms: Mus musculus
Expression: up-regulated (there is a positive relationship between the expression and presence of cathepsin D at the extracellular compartment of the maternal-fetal interface and the invasiveness of the trophoblast during the postimplantation period)
Localisation: cytoplasm; extracellular (cathepsin D immunoreactivity is also detected in extracellular compartments surrounded by trophoblast processes containing either cell debris or extracellular matrix components such as collagen fibrils)
Source tissue: ectoplacental cone; trophoblast giant cell

Rojo, L.; Sotelo-Mundo, R.; Garcia-Carreno, F.; Graf, L. Isolation, biochemical characterization, and molecular modeling of American lobster digestive cathepsin D1 (2010), Comp. Biochem. Physiol. B, 157, 394-400.
Organisms: Homarus americanus
Protein: American lobster
Substrates and products: (7-methoxycoumarin-4-yl)acetyl-Gly-Lys-Pro-Ile-Leu-Phe-Phe-Arg-Leu-Lys(Dnp)-D-Arg-amide + H2O -> (7-methoxycoumarin-4-yl)acetyl-Gly-Lys-Pro-Ile-Leu-Phe + Phe-Arg-Leu-Lys(Dnp)-D-Arg-amide
Specific activity: 0.00903 µmol/min/mg (enzyme from supernatant, pH and temperature not specified in the publication); 1.113 µmol/min/mg (after 123.16fold purification with 9.3% enzyme activity, pH and temperature not specified in the publication)
Source tissue: gastric juice; midgut gland
Subunits: x * 50000, SDS-PAGE; x * 42600, calculated from amino acid sequence
Molecular weight: 42600 Da (x * 42600, calculated from amino acid sequence); 50000 Da (x * 50000, SDS-PAGE)
Purification: pepstatin A-agarose column chromatography and centrifugal filtration
Names used: cathepsin D1

Merino, V.; Siva Kumar, N. Isolation, affinity purification and biochemical characterization of a lysosomal cathepsin D from the deuterostome Asterias rubens (2012), Comp. Biochem. Physiol. B, 161, 240-246.
Organisms: Asterias rubens
Natural substrates and products: mannose 6-phosphate receptor 300 + H2O -> ? (receptor of cathepsin D)
Localisation: lysosome
Post-translational modification: glycoprotein (about 9% carbohydrate content)
Subunits: x * 40000, deglycosylated enzyme, SDS-PAGE; x * 45000, glycosylated enzyme, SDS-PAGE
Molecular weight: 40000 Da (x * 40000, deglycosylated enzyme, SDS-PAGE); 45000 Da (x * 45000, glycosylated enzyme, SDS-PAGE)
Purification: ammonium sulfate precipitation and pepstatin A affinity gel filtration

Grimm, S.; Ernst, L.; Groetzinger, N.; Hoehn, A.; Breusing, N.; Reinheckel, T.; Grune, T. Cathepsin D is one of the major enzymes involved in intracellular degradation of AGE-modified proteins (2010), Free Radic. Res., 44, 1013-1026.
Organisms: Mus musculus
Substrates and products: (7-methoxycoumarin-4-yl)acetyl-GKPILFFRLK(Dnp)-RNH2 + H2O -> (7-methoxycoumarin-4-yl)acetyl-GKPILF + FRLK(Dnp)-RNH2; aldehyde-modified bovine serum albumin + H2O -> ?; glyoxal-modified albumin + H2O -> ?; methylglyoxal-modified albumin + H2O -> ?
Function: metabolism (cathepsin D plays a significant role in the removal of advanced glycation end product-modified proteins)
Localisation: lysosome
Source tissue: embryonic fibroblast; MEF cell

Balti, R.; Hmidet, N.; Jellouli, K.; Nedjar-Arroume, N.; Guillochon, D.; Nasri, M. Cathepsin D from the hepatopancreas of the cuttlefish (Sepia officinalis): purification and characterization (2010), J. Agric. Food Chem., 58, 10623-10630.
Organisms: Sepia officinalis
Protein: cuttlefish
Substrates and products: actin + H2O -> ?; Bovine serum albumin + H2O -> ? (21.4% activity compared to hemoglobin); casein + H2O -> ? (46.3% activity compared to hemoglobin); gamma-globulin + H2O -> ? (2.6% activity compared to hemoglobin); Gelatin + H2O -> ? (12.9% activity compared to hemoglobin); Hemoglobin + H2O -> ? (100% activity); no activity towards ovalbumin; myofibrillar protein + H2O -> ?; myosin heavy chain + H2O -> ?; paramyosin + H2O -> ?
Metals and ions: Cd2+ (191.3% activity at 5 mM); Co2+ (239.4% activity at 5 mM); Cu2+ (157% activity at 5 mM); Mg2+ (137.6% activity at 5 mM); cathepsin D is not affected by Na+, K+, and Ca2+; Ni2+ (176% activity at 5 mM); Sr2+ (212.5% activity at 5 mM); Zn2+ (123.7% activity at 5 mM)
Activators (+): ATP (385.5% activity at 1 mM)
Inhibitors (-): Ba2+ (54% residual activity at 5 mM); E-64 (83% residual activity at 1 mM); Fe2+ (68% residual activity at 5 mM); Fe3+ (12.4% residual activity at 5 mM); Hg2+ (26.2% residual activity at 5 mM); iodoacetic acid (76% residual activity at 1 mM); Mn2+ (32.5% residual activity at 5 mM); molybdate (2.3% residual activity at 1 mM); no inhibition with phenylmethylsulfonyl fluoride, benzamidine, soybean trypsin inhibitor, TPCK, and EDTA; pepstatin A (completely inhibited by 0.0015 mM pepstatin A); SDS (28% residual activity at 0.2% (w/v))
Specific activity: the specific activity of the enzyme from crude extract and after 54.21fold purification in 100 mM glycine-HCl buffer, pH 3.0, at 50°C using hemoglobin as substrate are 6.63 units/mg and 359.44 units/mg, respectively. One unit of enzymatic activity against hemoglobin is defined as the amount of enzyme that catalyzes an increase of 1.0 in the absorbance at 280 nm per minute
Source tissue: hepatopancreas
Subunits: x * 37500, purified enzyme, estimated from SDS-PAGE
Molecular weight: 37500 Da (x * 37500, purified enzyme, estimated from SDS-PAGE)
pH optimum: 3
pH range: 2-5 (the relative activities at pH 2.0, 4.0, and 5.0 are about 57, 65.7, and 23%, respectively, of that at pH 3.0. Cathepsin D activity decreases significantly above pH 5.0 and is only 2% at pH 6.0)
Temperature optimum: 50 °C
Temperature range: 45-55 °C (about 10% activity at 20°C, about 20% activity at 30°C, about 40% activity at 40°C, about 60% activity at 45°C, 100% activity at 50°C, about 80% activity at 55°C, about 60% activity at 60°C, about 35% activity at 65°C, and about 10% activity at 70°C)
pH stability: 3-5 (the enzyme maintains 100% of its original activity at pH 3.0 and 4.0 after 60 min of incubation at 25°C. At pH 2.0 and 5.0, the enzyme retains 41.0% and 97.3% of its initial activity, respectively)
Thermal stability: 5-45 °C (the enzyme is highly stable at temperatures below 45°C but activity declines rapidly at temperatures exceeding 50°C no activity is detected after incubation at 65°C for 60 min)
Purification: ammonium sulfate precipitation, Sephadex G-100 gel filtration, Mono-S column chromatography, Sephadex G-75 gel filtration, and Mono-S column chromatography

Krause, J.; Tshidino, S.C.; Ogawa, T.; Watanabe, Y.; Oosthuizen, V.; Somai, B.; Muramoto, K.; Naude, R.J. Purification and partial characterization of ostrich skeletal muscle cathepsin D and its activity during meat maturation (2011), Meat Sci., 87, 196-201.
Organisms: Struthio camelus
Substrates and products: Hemoglobin + H2O -> ?
Inhibitors (-): 1,2-epoxy-3-(4-nitrophenoxy)propane; 4-bromophenacyl bromide; dithiothreitol (strong inhibitor); not inhibited by diazoacetyl-DL-norleucine methyl ester; pepstatin A (strong inhibitor)
Ki: 0.00000307 mM for pepstatin A (in 0.05 M sodium acetate buffer, pH 3.5, at 45°C)
KM: 0.03154 mM for hemoglobin (in 0.05 M sodium acetate buffer, pH 3.5, at 45°C)
Specific activity: the specific activities of the crude extract and after 273.4fold purification are 41.5 and 11345.6 units/mg, respectively
Source tissue: skeletal muscle
Subunits: heterodimer (1 * 29100 + 1 * 14000)
Molecular weight: 14000 Da (1 * 29100 + 1 * 14000); 29100 Da (1 * 29100 + 1 * 14000); 45000 Da (SDS-PAGE)
pH optimum: 4
pH range: 3-5 (cathepsin D shows low activity at pH 3 and 45% remaining activity is observed up to pH 5.0)
Temperature optimum: 45 °C
Temperature range: 30-70 °C
Storage: 4°C, storage medium, 30 days, cathepsin D remains substantially active with an average remaining activity of 112% at day 30 (mean value from 5 ostriches)
Purification: pepstatin A agarose column chromatography

Bewley, M.A.; Marriott, H.M.; Tulone, C.; Francis, S.E.; Mitchell, T.J.; Read, R.C.; Chain, B.; Kroemer, G.; Whyte, M.K.; Dockrell, D.H. A cardinal role for cathepsin D in co-ordinating the host-mediated apoptosis of macrophages and killing of pneumococci (2011), PLoS Pathog., 7, e1001262.
Organisms: Homo sapiens, Mus musculus
Function: malfunction (pharmacological inhibition or knockout of cathepsin D during pneumococcal infection blocks macrophage apoptosis. Inhibition of cathepsin D has no effect on early bacterial killing but inhibits the late phase of apoptosis-associated killing of pneumococci in vitro. Cathepsin deficient mice demonstrate reduced macrophage apoptosis in vivo, with decreased clearance of pneumococci and enhanced recruitment of neutrophils to control pulmonary infection. Cathepsin D enhances Mcl-1 ubiquitination) [Mus musculus]; physiological function (cathepsin D mediates a lysosomal pathway of macrophage apoptosis in pulmonary host defense against pneumococci) [Mus musculus]
Expression: up-regulated (Streptomyces pneumonia (strain D39) triggers activation of cathepsin D in macrophages about 2fold) [Mus musculus]
Localisation: lysosome [Homo sapiens]
Source tissue: macrophage [Homo sapiens]; THP-1 cell [Homo sapiens]
Subunits: x * 50000, SDS-PAGE [Homo sapiens]
Molecular weight: 50000 Da (x * 50000, SDS-PAGE) [Homo sapiens]

Asuvapongpatana, S.; Saewu, A.; Chotwiwatthanakun, C.; Vanichviriyakit, R.; Weerachatyanukul, W. Localization of cathepsin D in mouse reproductive tissues and its acquisition onto sperm surface during epididymal sperm maturation (2013), Acta Histochem., 115, 425-433.
Organisms: Mus musculus
Natural substrates and products: Hemoglobin + H2O -> ?
Substrates and products: Albumin + H2O -> ?
Localisation: cytoplasm; epididymosome; lysosome
Source tissue: caput epididymis; cauda epididymis; epididymal epithelium; Leydig cell; not expressed in germ cells; Sertoli cell (highly expressed in cultured Sertoli cells); somatic cell; spermatozoon (surface); testis
Subunits: x * 20000-60000, SDS-PAGE, epididymosomes possess many enzyme forms ranging from 20 to 60 kDa with the highest reactive intensity at the 26000 and 34000 Da bands
Names used: CAT-D

Menon, V.; Rao, M. Interactions of a low molecular weight inhibitor from Streptomyces sp. MBR04 with human cathepsin D: implications in mechanism of inactivation (2014), Appl. Biochem. Biotechnol., 174, 1705-1723.
Organisms: Homo sapiens
Natural substrates and products: Hemoglobin + H2O -> ?
Substrates and products: N-t-BOC-Phe-Ala-Ala-Phe(4-nitro)-Phe-Val-Leu-4-hydroxymethylpyridine ester + H2O -> ?
Inhibitors (-): cathepsin D inhibitor from Streptomyces sp.MBR04 (reversible, competitive, slow-tight-binding inhibitor)
Ki: 0.0000032 mM for cathepsin D inhibitor from Streptomyces sp.MBR04 (in 0.02M sodium citrate, pH 3.0, at 37°C)
IC50: 0.0000025 mM for cathepsin D inhibitor from Streptomyces sp.MBR04 (in 0.02M sodium citrate, pH 3.0, at 37°C)
Localisation: lysosome
Source tissue: liver

Achour, O.; Bridiau, N.; Kacem, M.; Delatouche, R.; Bordenave-Juchereau, S.; Sannier, F.; Thiery, V.; Piot, J.M.; Maugard, T.; Arnaudin, I. Cathepsin D activity and selectivity in the acidic conditions of a tumor microenvironment: Utilization in the development of a novel cathepsin D substrate for simultaneous cancer diagnosis and therapy (2013), Biochimie, 95, 2010-2017.
Organisms: Homo sapiens
Natural substrates and products: Hemoglobin + H2O -> ?
Substrates and products: LLVVFF + H2O -> LVVFF + VVFF + LLVVF + LVVF + VVF + Leu-Leu + Phe; LLVVYPWTQRFF + H2O -> LVVYPWTQRFF + VVYPWTQRFF + LLVVYPWTQRF + LVVYPWTQRF + VVYPWTQRF + Leu-Leu + Phe (cleavage occurs at the C-terminus (F-F) and the N-terminus (L-L, L-V and LL-V)); does not hydrolyze KLLVVFFD; the proenzyme can auto activate and cleave its substrates at an acidic pH; R[K-2,4-dinitrophenyl]LRFFLIPK[G-7-amido-4-methylcoumarin] + H2O -> R[K-2,4-dinitrophenyl]LRF + FLIPK[G-7-amido-4-methylcoumarin]; [aminooxy-acetyl-K]LLVVFF[D-PEG2] + H2O -> [aminooxy-acetyl-K]LL + VVF + VVFF[D-PEG2] + F[D-PEG2] (the proform of cathepsin D cleaves the substrate at pH 6.5 with the same cleavage selectivity obtained with the mature form of the protease)
KM: 0.0211 mM for R[K-2,4-dinitrophenyl]LRFFLIPK[G-7-amido-4-methylcoumarin] (at pH 3.7 and 37°C); 0.0741 mM for [aminooxy-acetyl-K]LLVVFF[D-PEG2] (at pH 3.7 and 37°C); 0.1933 mM for LLVVFF (at pH 3.7 and 37°C); 0.394 mM for LLVVYPWTQRFF (at pH 3.7 and 37°C)
Subunits: x * 52000, pro-cathepsin D, SDS-PAGE; heterodimer (1 * 34000 + 1 * 14000, mature enzyme, SDS-PAGE)
Molecular weight: 14000 Da (1 * 34000 + 1 * 14000, mature enzyme, SDS-PAGE); 34000 Da (1 * 34000 + 1 * 14000, mature enzyme, SDS-PAGE); 52000 Da (x * 52000, pro-cathepsin D, SDS-PAGE)
Names used: PCD; pro-cathepsin D

Khalkhali-Ellis, Z.; Hendrix, M.J. Two faces of cathepsin D: physiological guardian angel and pathological demon (2014), Biol. Med. (Aligarh), 6, 1000206.
Organisms: Homo sapiens
Protein: CTSD (P07339)
Natural substrates and products: Hemoglobin + H2O -> ?; Man-6PR, prosaposin, ceramide, low-density lipoprotein receptor-related protein-1, maspin, sortilin, and cystatin C are cathespin D binding partner
Substrates and products: Albumin + H2O -> ?
Expression: up-regulated (epidermal growth factor rapidly induces enzyme mRNA by 2-4fold. Cathepsin D is overexpressed in breast cancer)
Localisation: cytosol; extracellular; lysosome
Source tissue: MCF-7 cell; MDA-MB-231 cell; MDA-MB231 cell
Post-translational modification: glycoprotein (the enzyme is glycosylated at two N-linked glycosylation sites (Asn residues 134 and 263))
Subunits: heterodimer (1 * 34000 + 1 * 14000, mature enzyme, SDS-PAGE)
Molecular weight: 14000 Da (1 * 34000 + 1 * 14000, mature enzyme, SDS-PAGE); 34000 Da (1 * 34000 + 1 * 14000, mature enzyme, SDS-PAGE)
Names used: CatD

Graedler, U.; Czodrowski, P.; Tsaklakidis, C.; Klein, M.; Werkmann, D.; Lindemann, S.; Maskos, K.; Leuthner, B. Structure-based optimization of non-peptidic Cathepsin D inhibitors (2014), Bioorg. Med. Chem. Lett., 24, 4141-4150.
Organisms: Homo sapiens
Protein: CTSD (P07339)
Substrates and products: GKPILFFRLK(Dnp)-D-R-NH2 + H2O -> ?
Inhibitors (-): (5Z)-5-[4-[(4-benzoyl-3-hydroxy-2-propylphenoxy)methyl]benzylidene]-2-thioxo-1,3-thiazolidin-4-one; 2-(3,4-dimethoxyphenyl)-N-[N-(4-methylbenzyl)carbamimidoyl]acetamide; 2-bromo-N-[(2S,3S)-4-[[2-(2,4-dichlorophenyl)ethyl][3-(1,3-dioxo-1,3-dihydro-2H-isoindol-2-yl)propanoyl]amino]-3-hydroxy-1-(3-phenoxyphenyl)butan-2-yl]-4,5-dimethoxybenzamide; 3,5-dichloro-2-[[(3,5-dichloro-2-hydroxyphenyl)sulfonyl]amino]-N-[4-[(6-ethoxy-1,3-benzothiazol-2-yl)sulfanyl]phenyl]benzamide; 3-cyclohexyl-N-(3,4-difluorobenzyl)-N2-[N-[(3,4-dimethoxyphenyl)acetyl]carbamimidoyl]-D-alaninamide; 3-cyclohexyl-N-(3,4-dimethoxybenzyl)-N2-[N-[(3,4-dimethoxyphenyl)acetyl]carbamimidoyl]-D-alaninamide; 3-cyclohexyl-N2-[N-[(3,4-dimethoxyphenyl)acetyl]carbamimidoyl]-N-(3-fluoro-4-methoxybenzyl)-D-alaninamide; 3-cyclohexyl-N2-[N-[(3,4-dimethoxyphenyl)acetyl]carbamimidoyl]-N-(4-fluoro-3-methoxybenzyl)-D-alaninamide; 3-cyclohexyl-N2-[N-[(3,4-dimethoxyphenyl)acetyl]carbamimidoyl]-N-[3-(1H-tetrazol-5-yl)benzyl]-D-alaninamide; 3-cyclohexyl-N2-[N-[(3,4-dimethoxyphenyl)acetyl]carbamimidoyl]-N-[3-fluoro-4-(1H-tetrazol-5-yl)benzyl]-D-alaninamide; 3-cyclohexyl-N2-[N-[(3,4-dimethoxyphenyl)acetyl]carbamimidoyl]-N-[4-(1H-tetrazol-5-yl)benzyl]-D-alaninamide; N-(3,4-dimethoxybenzyl)-N2-[N-[(3,4-dimethoxyphenyl)acetyl]carbamimidoyl]-D-leucinamide; N-(3,4-dimethoxybenzyl)-Na-[N-[(3,4-dimethoxyphenyl)acetyl]carbamimidoyl]-D-phenylalaninamide; N-(N-benzylcarbamimidoyl)-2-(2-chloro-5-methoxyphenyl)acetamide; N-(N-benzylcarbamimidoyl)-2-(4,5-dimethoxy-2-nitrophenyl)acetamide; N-(N-benzylcarbamimidoyl)-3-(3,4-dimethoxyphenyl)propanamide; N-(N-benzylcarbamimidoyl)-4-(4,5-dimethoxy-2-nitrophenyl)butanamide; N-[N-(2-chlorobenzyl)carbamimidoyl]-2-(4,5-dimethoxy-2-nitrophenyl)acetamide; N-[N-(3,4-dichlorobenzyl)carbamimidoyl]-2-(4,5-dimethoxy-2-nitrophenyl)acetamide; N-[N-(3,4-dimethoxybenzyl)carbamimidoyl]-2-(4,5-dimethoxy-2-nitrophenyl)acetamide; N-[N-(4-aminobenzyl)carbamimidoyl]-2-(3,4-dimethoxyphenyl)acetamide; N-[N-(4-chlorobenzyl)carbamimidoyl]-2-(4,5-dimethoxy-2-nitrophenyl)acetamide; N2-[N-[(2-bromo-4,5-dimethoxyphenyl)acetyl]carbamimidoyl]-3-cyclohexyl-N-(4-fluoro-3-methoxybenzyl)-D-alaninamide; N2-[N-[(2-bromo-4,5-dimethoxyphenyl)acetyl]carbamimidoyl]-3-cyclohexyl-N-[3-(1H-tetrazol-5-yl)benzyl]-D-alaninamide; N2-[N-[(2-bromo-4,5-dimethoxyphenyl)acetyl]carbamimidoyl]-N-[3-(1H-tetrazol-5-yl)benzyl]-D-leucinamide; N2-[N-[(3,4-dimethoxyphenyl)acetyl]carbamimidoyl]-N-(4-fluoro-3-methoxybenzyl)-D-leucinamide; N2-[N-[(3,4-dimethoxyphenyl)acetyl]carbamimidoyl]-N-[2-fluoro-3-(1H-tetrazol-5-yl)benzyl]-D-leucinamide; N2-[N-[(3,4-dimethoxyphenyl)acetyl]carbamimidoyl]-N-[3-(1H-tetrazol-5-yl)benzyl]-D-leucinamide; N2-[N-[(3,4-dimethoxyphenyl)acetyl]carbamimidoyl]-N-[3-fluoro-4-(1H-tetrazol-5-yl)benzyl]-D-leucinamide; N2-[N-[(3,4-dimethoxyphenyl)acetyl]carbamimidoyl]-N-[4-(1H-tetrazol-5-yl)benzyl]-D-leucinamide; Na-[N-[(3,4-dimethoxyphenyl)acetyl]carbamimidoyl]-N-[2-(1,3-dioxo-1,3-dihydro-2H-isoindol-2-yl)ethyl]-D-phenylalaninamide; Na-[N-[(3,4-dimethoxyphenyl)acetyl]carbamimidoyl]-N-[2-(1,3-dioxo-1,3-dihydro-2H-isoindol-2-yl)ethyl]-L-phenylalaninamide; pepstatin A
IC50: 0.000001 mM for pepstatin A (IC50 of less than 1 nM, at pH 5.5 and 37°C); 0.0000086 mM for N2-[N-[(2-bromo-4,5-dimethoxyphenyl)acetyl]carbamimidoyl]-3-cyclohexyl-N-(4-fluoro-3-methoxybenzyl)-D-alaninamide (at pH 5.5 and 37°C); 0.000024 mM for N2-[N-[(3,4-dimethoxyphenyl)acetyl]carbamimidoyl]-N-(4-fluoro-3-methoxybenzyl)-D-leucinamide (at pH 5.5 and 37°C); 0.000044 mM for 3-cyclohexyl-N2-[N-[(3,4-dimethoxyphenyl)acetyl]carbamimidoyl]-N-[4-(1H-tetrazol-5-yl)benzyl]-D-alaninamide (at pH 5.5 and 37°C); 0.000058 mM for N-(3,4-dimethoxybenzyl)-Na-[N-[(3,4-dimethoxyphenyl)acetyl]carbamimidoyl]-D-phenylalaninamide (at pH 5.5 and 37°C); 0.000067 mM for N-(3,4-dimethoxybenzyl)-N2-[N-[(3,4-dimethoxyphenyl)acetyl]carbamimidoyl]-D-leucinamide (at pH 5.5 and 37°C); 0.000081 mM for 3-cyclohexyl-N2-[N-[(3,4-dimethoxyphenyl)acetyl]carbamimidoyl]-N-[3-fluoro-4-(1H-tetrazol-5-yl)benzyl]-D-alaninamide (at pH 5.5 and 37°C); 0.000085 mM for 2-bromo-N-[(2S,3S)-4-[[2-(2,4-dichlorophenyl)ethyl][3-(1,3-dioxo-1,3-dihydro-2H-isoindol-2-yl)propanoyl]amino]-3-hydroxy-1-(3-phenoxyphenyl)butan-2-yl]-4,5-dimethoxybenzamide (at pH 5.5 and 37°C); 0.000092 mM for 3-cyclohexyl-N2-[N-[(3,4-dimethoxyphenyl)acetyl]carbamimidoyl]-N-[3-(1H-tetrazol-5-yl)benzyl]-D-alaninamide (at pH 5.5 and 37°C); 0.000098 mM for 3-cyclohexyl-N2-[N-[(3,4-dimethoxyphenyl)acetyl]carbamimidoyl]-N-(3-fluoro-4-methoxybenzyl)-D-alaninamide (at pH 5.5 and 37°C); 0.00012 mM for 3-cyclohexyl-N-(3,4-dimethoxybenzyl)-N2-[N-[(3,4-dimethoxyphenyl)acetyl]carbamimidoyl]-D-alaninamide (at pH 5.5 and 37°C); 0.00014 mM for N2-[N-[(2-bromo-4,5-dimethoxyphenyl)acetyl]carbamimidoyl]-3-cyclohexyl-N-[3-(1H-tetrazol-5-yl)benzyl]-D-alaninamide (at pH 5.5 and 37°C); 0.00017 mM for 3-cyclohexyl-N2-[N-[(3,4-dimethoxyphenyl)acetyl]carbamimidoyl]-N-(4-fluoro-3-methoxybenzyl)-D-alaninamide (at pH 5.5 and 37°C); 0.00017 mM for 3-cyclohexyl-N-(3,4-difluorobenzyl)-N2-[N-[(3,4-dimethoxyphenyl)acetyl]carbamimidoyl]-D-alaninamide (at pH 5.5 and 37°C); 0.00021 mM for (5Z)-5-[4-[(4-benzoyl-3-hydroxy-2-propylphenoxy)methyl]benzylidene]-2-thioxo-1,3-thiazolidin-4-one (at pH 5.5 and 37°C); 0.00024 mM for N2-[N-[(2-bromo-4,5-dimethoxyphenyl)acetyl]carbamimidoyl]-N-[3-(1H-tetrazol-5-yl)benzyl]-D-leucinamide (at pH 5.5 and 37°C); 0.00025 mM for 3,5-dichloro-2-[[(3,5-dichloro-2-hydroxyphenyl)sulfonyl]amino]-N-[4-[(6-ethoxy-1,3-benzothiazol-2-yl)sulfanyl]phenyl]benzamide (at pH 5.5 and 37°C); 0.00028 mM for N2-[N-[(3,4-dimethoxyphenyl)acetyl]carbamimidoyl]-N-[2-fluoro-3-(1H-tetrazol-5-yl)benzyl]-D-leucinamide (at pH 5.5 and 37°C); 0.00032 mM for Na-[N-[(3,4-dimethoxyphenyl)acetyl]carbamimidoyl]-N-[2-(1,3-dioxo-1,3-dihydro-2H-isoindol-2-yl)ethyl]-D-phenylalaninamide (at pH 5.5 and 37°C); 0.00037 mM for N2-[N-[(3,4-dimethoxyphenyl)acetyl]carbamimidoyl]-N-[3-(1H-tetrazol-5-yl)benzyl]-D-leucinamide (at pH 5.5 and 37°C); 0.00044 mM for N-[N-(3,4-dichlorobenzyl)carbamimidoyl]-2-(4,5-dimethoxy-2-nitrophenyl)acetamide (at pH 5.5 and 37°C); 0.00051 mM for N2-[N-[(3,4-dimethoxyphenyl)acetyl]carbamimidoyl]-N-[4-(1H-tetrazol-5-yl)benzyl]-D-leucinamide (at pH 5.5 and 37°C); 0.00069 mM for N2-[N-[(3,4-dimethoxyphenyl)acetyl]carbamimidoyl]-N-[3-fluoro-4-(1H-tetrazol-5-yl)benzyl]-D-leucinamide (at pH 5.5 and 37°C); 0.0015 mM for N-[N-(4-chlorobenzyl)carbamimidoyl]-2-(4,5-dimethoxy-2-nitrophenyl)acetamide (at pH 5.5 and 37°C); 0.0019 mM for 2-(3,4-dimethoxyphenyl)-N-[N-(4-methylbenzyl)carbamimidoyl]acetamide (at pH 5.5 and 37°C); 0.0027 mM for N-[N-(3,4-dimethoxybenzyl)carbamimidoyl]-2-(4,5-dimethoxy-2-nitrophenyl)acetamide (at pH 5.5 and 37°C); 0.003 mM for N-[N-(2-chlorobenzyl)carbamimidoyl]-2-(4,5-dimethoxy-2-nitrophenyl)acetamide (at pH 5.5 and 37°C); 0.0061 mM for N-(N-benzylcarbamimidoyl)-2-(2-chloro-5-methoxyphenyl)acetamide (at pH 5.5 and 37°C); 0.0083 mM for Na-[N-[(3,4-dimethoxyphenyl)acetyl]carbamimidoyl]-N-[2-(1,3-dioxo-1,3-dihydro-2H-isoindol-2-yl)ethyl]-L-phenylalaninamide (at pH 5.5 and 37°C); 0.01 mM for N-(N-benzylcarbamimidoyl)-2-(4,5-dimethoxy-2-nitrophenyl)acetamide (at pH 5.5 and 37°C)
IC50: 0.018 mM for N-(N-benzylcarbamimidoyl)-4-(4,5-dimethoxy-2-nitrophenyl)butanamide (at pH 5.5 and 37°C); 0.025 mM for N-(N-benzylcarbamimidoyl)-3-(3,4-dimethoxyphenyl)propanamide (at pH 5.5 and 37°C); 0.029 mM for N-[N-(4-aminobenzyl)carbamimidoyl]-2-(3,4-dimethoxyphenyl)acetamide (at pH 5.5 and 37°C)
Localisation: lysosome
Source tissue: liver
Crystal structure: in complex with inhibitors, hanging drop vapor diffusion method, using 35% (w/v) PEG2000, 0.1 M Na-acetat (pH 5.5)
Names used: CatD

Oliveira, C.S.; Pereira, H.; Alves, S.; Castro, L.; Baltazar, F.; Chaves, S.R.; Preto, A.; Corte-Real, M. Cathepsin D protects colorectal cancer cells from acetate-induced apoptosis through autophagy-independent degradation of damaged mitochondria (2015), Cell Death Dis., 6, e1788.
Organisms: Homo sapiens, Saccharomyces cerevisiae
Inhibitors (-): pepstatin A [Homo sapiens, Saccharomyces cerevisiae]
Function: physiological function (cathepsin D protects colorectal cancer cells from acetate-induced apoptosis through autophagy-independent degradation of damaged mitochondria) [Homo sapiens]
Source tissue: colorectal cancer cell [Homo sapiens]; HCT-116 cell [Homo sapiens]; HCT-15 cell [Homo sapiens]; RKO cell [Homo sapiens]
Subunits: x * 34000, mature enzyme, SDS-PAGE [Homo sapiens]; x * 52000, proenzyme, SDS-PAGE [Homo sapiens]
Molecular weight: 34000 Da (x * 34000, mature enzyme, SDS-PAGE) [Homo sapiens]; 52000 Da (x * 52000, proenzyme, SDS-PAGE) [Homo sapiens]
Names used: CatD [Homo sapiens]; Pep4p [Saccharomyces cerevisiae]

Venugopal, A.; Siva Kumar, N. Biochemical characterization of cathepsin D from the mussel Lamellidens corrianus (2014), Comp. Biochem. Physiol. B, 169, 25-30.
Organisms: Lamellidens corrianus
Natural substrates and products: Hemoglobin + H2O -> ?
Inhibitors (-): pepstatin A
KM: 1.5 mM for hemoglobin (at pH 3.5 and 60°C)
Source tissue: whole body
Post-translational modification: glycoprotein
Subunits: x * 43000, SDS-PAGE
Molecular weight: 43000 Da (x * 43000, SDS-PAGE)
pH optimum: 3.5
Temperature optimum: 60 °C
Purification: pepstatin A affinity column chromatography